L-proline biosynthesis in Histophilus somni (strain 129Pt) (Haemophilus somnus)

Class: Amino-acid biosynthesis

Sub-pathway: L-glutamate 5-semialdehyde from L-glutamate
Step 2 of 2: Gamma-glutamyl phosphate reductase, gene proA (HS_0408), UniProt Q0I2E5, EC 1.2.1.41
  L-glutamate 5-semialdehyde + phosphate + NADP(+) = L-glutamyl 5-phosphate + NADPH + H(+) [RHEA:19541]
  Location: Cytoplasm
  Function: Catalyzes the NADPH-dependent reduction of L-glutamate 5-phosphate into L-glutamate 5-semialdehyde and phosphate. The product spontaneously undergoes cyclization to form 1-pyrroline-5-carboxylate.
  Evidence for the pathway: by sequence model
